Matrix metalloproteinases
Bos taurus pathway, WikiPathways WP1060
This pathway was inferred from Homo sapiens pathway WP129 with a 87.0% conversion rate.
Classified as: protein degradation pathway; cell-extracellular matrix signaling pathway

Matrix metalloproteinases (MMPs) are zinc-dependent endopeptidases; other family members are adamalysins, serralysins, and astacins. The MMPs belong to a larger family of proteases known as the metzincin superfamily.
Collectively they are capable of degrading all kinds of extracellular matrix proteins, but also can process a number of bioactive molecules. They are known to be involved in the cleavage of cell surface receptors, the release of apoptotic ligands (such as the FAS ligand), and chemokine/cytokine in/activation. MMPs are also thought to play a major role on cell behaviors such as cell proliferation, migration (adhesion/dispersion), differentiation, angiogenesis, apoptosis and host defense.

Source: Wikipedia


Also drawn, without a connecting line: Enamelysin (MMP20); Membrane-type MMPs (MMP15, MMP25, MMP17, MMP-16 (MMP16), MMP14, MMP24); Potential Inducers of Transcription (BSG, TCF20, TNF); Collagenases (MMP8, MMP13, MMP1 (LOC112441463)); Other (MMP23B, MMP27, MMP28, MMP19, MMP21, MMP23A); Stromelysins (MMP11, MMP3, MMP10 (MMP3)); Gelatinases (MMP2, MMP9); Inhibitors (TIMP2, TIMP1, TIMP3, TIMP4); Matrilysin (MMP7, MMP26); Metalloelastase (MMP12)

Genes and proteins (27): MMP23, MMP27, MMP2, MMP11, MMP15, MMP25, MMP9, MMP3, MMP28, TIMP2, MMP7, MMP17, MMP19, BSG, MMP12, MMP16, TCF20, MMP14, MMP20, TIMP1, MMP8, MMP13, TIMP3, MMP24, TNF, LOC112441463, TIMP4

Diagram labels: Based on Vu & Werb (2000) Matrix metalloproteinases: effectors of development and normal physiology. Genes Dev 14:2123-2133
References:
- Vu TH et al. (2000) Matrix metalloproteinases: effectors of development and normal physiology. Genes Dev. PMID 10970876